Functional Epistasis Underlying Complex Genetic Epistasis.(A) The known genetic epistasis linking six cloned QTL controlling glucosinolate accumulation within Arabidopsis is shown
Advancing Genetic Theory and Application by Metabolic Quantitative Trait Loci Analysis. DanielJ. Kliebenstein. Plant Cell. 2009 Jun;21(6):1637-1646. PMC2714920, F2

Functional Epistasis Underlying Complex Genetic Epistasis.(A) The known genetic epistasis linking six cloned QTL controlling glucosinolate accumulation within Arabidopsis is shown. The names of the QTL are shown with lines indicating genetic epistatic interactions identified within any of the existing natural Arabidopsis populations.(B) The current model of functional epistasis underlying the above genetic epistasis is shown. Small arrows show specific enzymes with names showing those enzymes that are the mechanistic basis of specific QTL in (A). Metabolic structures show the specific metabolites that accumulate from these enzymes. The line arrows show the proposed link between a glucosinolate metabolite and the control of transcription for the MYB28/MYB29 transcription factors. The double question mark shows that this is just one possible connection among many metabolite/gene interactions. The circles represent the MYB28/MYB29 proteins with line arrows showing the promoters with which these transcription factors interact. These genes encode the enzymes shown by the arrows for the metabolic pathway.
